Chloramphenicol succinate Predicted Metabolism Pathway new (PW176001)

Organism: Homo sapiens
Category: Metabolic

Description:
Metabolites of Chloramphenicol succinate are predicted with biotransformer.

Proteins:
Cytochrome P450 3A4 (CYP3A4, P08684)

Compounds and other labels in the diagram:
Chloramphenicol; Liver; Succinate

References:
PMID 35536252